A biochemical reaction

[Equation]
N-Acylsphingosine + H2O <=> Carboxylate + Sphingosine

[Compounds]
- H2O (C00001, H2O)
- Carboxylate (C00060, CO2R)
- N-Acylsphingosine (C00195, C19H36NO3R)
- Sphingosine (C00319, C18H37NO2)

[Substrate-product pairs]
- N-Acylsphingosine / Sphingosine (RC00064)
- Carboxylate / N-Acylsphingosine (RC00328)

The reaction described above: N-acylsphingosine amidohydrolase
KEGG reaction R01493

[Enzymes]
- ceramidase (EC 3.5.1.23)

[Cross-references]
- RHEA: 20859
